Possible Homo sapiens genes, matched automatically to the figure's text: JAG2, JAG1, ADAM10, HEY, EGFR

Caption: Regulation of Notch signaling. Notch inactive signal peptide precursor is synthesized in endoplasmic reticulum and moves to Golgi. After S1 cleavage process by furin-like convertases, it is translocated into the cell membrane. Following signal transduction from adjacent cell, S2 cleavage occurs via the disintegrins and metalloproteinases (ADAM). Truncated notch fragment is further processed by S3 and S4 cleavage, and thus, Notch intracellular domain (NICD) forms. NICD is the active form of the Notch receptor, which can direct transcriptional activity by entering the nucleus []. Notch signaling activation stimulates osteogenic differentiation and bone mineralization while inhibiting osteogenesis by suppressing Wnt/β-catenin signaling. Notch inhibition by a signaling inhibitor can enhance osteogenesis (1, 2 and a). Activated Notch signaling in osteocytes can suppress bone resorption and increase bone density by reducing sclerostin and dickkopf Wnt signaling pathway inhibitor 1 while upregulating Wnt signaling (b). Notch 1-3 deficiency directly promotes osteoclastic differentiation, and Notch1 deficiency can promote this process indirectly by decreasing OPG and RANKL ratio. The Notch1/Jagged1 suppresses osteoclastogenesis, whereas the Notch2/Delta-like (DLL) 1 activates. Notch activation affects osteoclast formation since it strongly inhibits M-CSF (3 and c) []. Adapted from “Notch Signaling Pathway”, by BioRender.com (2022). Retrieved from https://app.biorender.com/biorender-templates.
Paper: Regulation of Molecular Targets in Osteosarcoma Treatment. Betul Celik, et al. Int J Mol Sci. 2022 Oct;23(20):12583. PMC9604206, F2
Pathway figure: Molecular Targets in Osteosarcoma Treatment
